Tgoln2 (MGI:MGI:105079)
GO-CAM causal activity model. Organism: Mus musculus.

Other statements:
- Tgoln2 (located in Golgi apparatus) [PMID 22797923]
- Tgoln2 (located in trans-Golgi network transport vesicle) [PMID 12388596]
- Tgoln2 (located in trans-Golgi network) [PMID 20943658]